Nordefrin
organism not stated, Comparative Toxicogenomics Database, MeSH D008771

Interactions in context:
- Nordefrin binds to and results in increased activity of ADRA2A protein (PMID 16595736)
